Curated chemical-gene interactions, Comparative Toxicogenomics Database
Organism: Acyrthosiphon pisum

Effects on cell and tissue processes:
- the compound results in increased acetylcholine receptor signaling pathway, in Tissues (PMID 26391340)

Compound: Nicotine (MeSH D009538)
